# NR0B2-RXRA complex

Organism: Homo sapiens
Source: CORUM
Cell line: in vitro
Purification: two hybrid; gst pull down
Reference: PMID 8650544

9-cis-retinoic acid is not necessary for the binding of RXRA and NR0B2 but has a stimulatory effect.

Subunits (2):
- NR0B2 (nuclear receptor subfamily 0 group B member 2): Nuclear receptor subfamily 0 group B member 2
- RXRA (retinoid X receptor alpha): Retinoic acid receptor RXR-alpha

Synonyms: RXRA-SHP complex
Functions: nucleus; regulation of DNA-templated transcription; cellular response to retinoic acid
Drugs: Using luciferase reporter gene experiments in HepG2 cells, it was shown that alitretinoin (9-cis-retinoic acid) increases the activity of the NR0B2-RXRA complex (PMID: 8650544). However, NR0B2 acts as repressor of the RXRA transactivation activity.
